# Amonafide (USAN)
KEGG drug D10090

## Properties
Formula: C16H17N3O2
Exact mass: 283.1321
Mol weight: 283.3251

## Efficacy
Antineoplastic, Topoisomerase II inhibitor

## Targets
TOP2

## Class
Antineoplastic
DG01529  Topoisomerase inhibitor
DG01527  Topoisomerase II inhibitor

## Classification
Drug groups > Antineoplastic > DG01529  Topoisomerase inhibitor > DG01527  Topoisomerase II inhibitor > DG01268  Amonafide
Target-based classification of drugs > Enzymes > Isomerases (EC5) > DNA topoisomerase > TOP2

## Comment
Treatment of secondary acute myeloid leukemia (sAML)
Chemical structure group: DG01268

## Cross-references
CAS: 69408-81-7
PubChem: 135626809
LigandBox: D10090
